Organism: Pediococcus pentosaceus (strain ATCC 25745 / CCUG 21536 / LMG 10740 / 183-1w)

Member: Bifunctional protein GlmU, gene glmU (PEPE_0293), UniProt Q03HD2, EC 2.7.7.23, 2.3.1.157
  alpha-D-glucosamine 1-phosphate + acetyl-CoA = N-acetyl-alpha-D-glucosamine 1-phosphate + CoA + H(+) [RHEA:13725]
  N-acetyl-alpha-D-glucosamine 1-phosphate + UTP + H(+) = UDP-N-acetyl-alpha-D-glucosamine + diphosphate [RHEA:13509]
  Cofactors: Mg(2+)
  Location: Cytoplasm
  Evidence for the pathway: by sequence model

Pathway: LPS lipid A biosynthesis (bacterial outer membrane biogenesis) in Pediococcus pentosaceus (strain ATCC 25745 / CCUG 21536 / LMG 10740 / 183-1w).
